L-histidine biosynthesis in Escherichia coli O81 (strain ED1a)

Class: Amino-acid biosynthesis

Sub-pathway: L-histidine from 5-phospho-alpha-D-ribose 1-diphosphate
Step 1 of 9: ATP phosphoribosyltransferase, gene hisG (ECED1_2368), UniProt B7MWT8, EC 2.4.2.17
  1-(5-phospho-beta-D-ribosyl)-ATP + diphosphate = 5-phospho-alpha-D-ribose 1-diphosphate + ATP [RHEA:18473]
  Cofactors: Mg(2+)
  Regulation: Feedback inhibited by histidine.
  Location: Cytoplasm
  Function: Catalyzes the condensation of ATP and 5-phosphoribose 1-diphosphate to form N'-(5'-phosphoribosyl)-ATP (PR-ATP). Has a crucial role in the pathway because the rate of histidine biosynthesis seems to be controlled primarily by regulation of HisG enzymatic activity.
  Evidence for the pathway: by sequence model
Step 4 of 9: 1-(5-phosphoribosyl)-5-[(5-phosphoribosylamino)methylideneamino] imidazole-4-carboxamide isomerase, gene hisA (ECED1_2373), UniProt B7MWU2, EC 5.3.1.16
  1-(5-phospho-beta-D-ribosyl)-5-[(5-phospho-beta-D-ribosylamino)methylideneamino]imidazole-4-carboxamide = 5-[(5-phospho-1-deoxy-D-ribulos-1-ylimino)methylamino]-1-(5-phospho-beta-D-ribosyl)imidazole-4-carboxamide [RHEA:15469]
  Location: Cytoplasm
  Evidence for the pathway: by sequence model
Step 5 of 9: Imidazole glycerol phosphate synthase subunit HisF, gene hisF (ECED1_2374), UniProt B7MWU3, EC 4.3.2.10
  5-[(5-phospho-1-deoxy-D-ribulos-1-ylimino)methylamino]-1-(5-phospho-beta-D-ribosyl)imidazole-4-carboxamide + L-glutamine = D-erythro-1-(imidazol-4-yl)glycerol 3-phosphate + 5-amino-1-(5-phospho-beta-D-ribosyl)imidazole-4-carboxamide + L-glutamate + H(+) [RHEA:24793]
  Location: Cytoplasm
  Evidence for the pathway: by sequence model
Step 7 of 9: Histidinol-phosphate aminotransferase, gene hisC (ECED1_2370), UniProt B7MWU0, EC 2.6.1.9
  L-histidinol phosphate + 2-oxoglutarate = 3-(imidazol-4-yl)-2-oxopropyl phosphate + L-glutamate [RHEA:23744]
  Cofactors: pyridoxal 5'-phosphate
  Evidence for the pathway: by sequence model
